PGM1 (Homo sapiens): relations recorded in PhosphoSitePlus

PGM1 has its phosphorylation controlled by PAK1 [PMID 15378030].